Causal activity model. Organism: Mus musculus.

1. activity of Apol6 [direct assay: PMID 38167864]
   occurs in: lipid droplet [PMID 38167864]

2. activity of Apol6 [direct assay: PMID 38167864]
   occurs in: adipocyte [PMID 38167864]

3. activity of Apol6 [mutant phenotype: PMID 38167864]
   is causally upstream of or within lipid catabolic process [mutant phenotype: PMID 38167864]

4. activity of Apol6 [mutant phenotype: PMID 38167864]
   is causally upstream of or within response to starvation [mutant phenotype: PMID 38167864]

5. activity of Apol6 [mutant phenotype: PMID 38167864]
   is causally upstream of or within step 6 (triglyceride metabolic process) [mutant phenotype: PMID 38167864]

6. triglyceride metabolic process
   occurs in: lipid droplet [PMID 38167864]

7. protein binding, enabled by Plin1 [physical interaction: PMID 38167864]
   occurs in: lipid droplet [PMID 38167864]

8. protein binding, enabled by Lipe [physical interaction: PMID 38167864]
   occurs in: lipid droplet [PMID 38167864]

9. activity of Apol6 [direct assay: PMID 38167864]
   is causally upstream of or within step 10 (regulation of protein binding) [direct assay: PMID 38167864]

10. regulation of protein binding
   input: Plin1 [PMID 38167864]; Lipe [PMID 38167864]

11. activity of Apol6 [mutant phenotype: PMID 38167864]
   is causally upstream of or within adipose tissue development [mutant phenotype: PMID 38167864]

12. activity of Apol6 [direct assay: PMID 38167864]
   is causally upstream of or within response to insulin [direct assay: PMID 38167864]

13. protein binding, enabled by Apol6 [physical interaction: PMID 38167864]
Other statements:
- Apol6
- Plin1
- lipid catabolic process
- lipid droplet
- molecular_function
- protein binding
- response to starvation
- triglyceride metabolic process

Gene products: Apol6, Lipe, Plin1

Model: Apol6, Plin1, Lipe mouse PMID:38167864